EC 2.3.1.13: glycine N-acyltransferase (BRENDA)
Reaction: acyl-CoA + glycine = CoA + N-acylglycine
Class: Transferases > Acyltransferases > Transferring groups other than aminoacyl groups
Synonyms: acyltransferase, glycine, GlyAT, GLYATL1, GLYATL2, glycine acyltransferase, glycine N-acyltransferase, glycine-N-acylase, glycine-N-acyltransferase
KEGG pathways: Phenylalanine metabolism
MetaCyc pathways: L-phenylalanine degradation IV (mammalian, via side chain)

Nandi, D.L.; Lucas, S.V.; Webster, L.T. Benzoyl-coenzyme A:glycine N-acyltransferase and phenylacetyl-coenzyme A:glycine N-acyltransferase from bovine liver mitochondria. Purification and characterization (1979), J. Biol. Chem., 254, 7230-7237.
Organisms: Bos taurus
Reaction and mechanism: acyl-CoA + glycine = CoA + N-acylglycine (sequential reaction mechanism, acyl-CoA substrate adds to the enzyme first, glycine adds before CoA leaves and the peptide product dissociates last)
Substrates and products: acyl-CoA + glycine -> CoA + N-acylglycine (phenylacetyl-CoA or indoleacetyl-CoA can not act as acyl donor); acyl-CoA + L-asparagine -> ?; acyl-CoA + L-glutamine -> ?
Metals and ions: Cs+ (K+, Rb+, Na+, Li+, Cs+ or NH4+ required for activity); K+ (K+, Rb+, Na+, Li+, Cs+ or NH4+ required for activity); Li+ (K+, Rb+, Na+, Li+, Cs+ or NH4+ required for activity); Na+ (K+, Rb+, Na+, Li+, Cs+ or NH4+ required for activity); NH4+ (K+, Rb+, Na+, Li+, Cs+ or NH4+ required for activity); Rb+ (K+, Rb+, Na+, Li+, Cs+ or NH4+ required for activity)
Inhibitors (-): 5,5'-dithiobis(2-nitrobenzoate); benzoyl-CoA; butyryl-CoA; Mg2+; Ni2+; p-chloromercuribenzoate; Zn2+
Localisation: mitochondrion
Source tissue: liver
Subunits: monomer (1 * 33000, SDS-PAGE)
Molecular weight: 33000 Da (SDS-PAGE, sucrose density gradient centrifugation)
pH optimum: 8.4-8.6
Stability: enzyme fractions from hydroxylapatite column are inactivated by dialysis or concentration by ultracentrifugation
Storage: 4°C, 1-3 weeks, about 25% loss of activity

Webster, L.T.; Siddiqui, U.A.; Lucas, S.V.; Strong, J.M.; Mieyal, J.J. Identification of separate acyl-CoA:glycine and acyl-CoA:L-glutamine N-acyltransferase activities in mitochondrial fractions from liver of rhesus monkey and man (1976), J. Biol. Chem., 251, 3352-3358.
Organisms: Homo sapiens, Macaca mulatta
Substrates and products: acyl-CoA + glycine -> CoA + N-acylglycine (the CoA derivatives of a number of aliphatic and aromatic acids, e.g. benzoyl-CoA and butyryl-CoA can act as acyl donor) [Homo sapiens, Macaca mulatta]; acyl-CoA + glycine -> CoA + N-acylglycine (salicyl-CoA acts as acyl donor) [Homo sapiens, Macaca mulatta]; benzoyl-CoA + glycine -> CoA + N-benzoylglycine [Macaca mulatta]; butyryl-CoA + glycine -> CoA + N-butyrylglycine [Macaca mulatta]; salicyl-CoA + glycine -> CoA + salicyluric acid [Macaca mulatta]
KM: 0.003 mM for glycine (acyl donor salicyl-CoA) [Macaca mulatta]; 0.006 mM for glycine (acyl donor benzoyl-CoA) [Macaca mulatta]; 0.02 mM for benzoyl-CoA (cosubstrate glycine) [Macaca mulatta]; 0.03 mM for salicyl-CoA (cosubstrate glycine) [Macaca mulatta]; 0.5 mM for glycine (acyl donor butyryl-CoA) [Macaca mulatta]; 0.7 mM for butyryl-CoA (cosubstrate glycine) [Macaca mulatta]
Localisation: mitochondrion [Homo sapiens, Macaca mulatta]
Source tissue: liver [Homo sapiens, Macaca mulatta]
Molecular weight: 24000 Da (gel filtration) [Macaca mulatta]
pH optimum: 8.4-8.6 [Homo sapiens, Macaca mulatta]
Purification: ammonium sulfate, Bio-gel P-150 [Macaca mulatta]

James, M.O.; Bend, J.R. A radiochemical assay for glycine N-acyltransferase activity. Some properties of the enzyme in rat and rabbit (1978), Biochem. J., 172, 285-291.
Organisms: Oryctolagus cuniculus, Rattus norvegicus
Protein: New Zealand white rabbits [Oryctolagus cuniculus]; Sprague-Dawley rats [Rattus norvegicus]
Substrates and products: acyl-CoA + glycine -> CoA + N-acylglycine (phenylacetyl-CoA acts as acyl donor) [Rattus norvegicus, Oryctolagus cuniculus]; phenylacetyl-CoA + glycine -> CoA + N-phenylacetylglycine [Oryctolagus cuniculus]
KM: 0.15 mM for phenylacetyl-CoA (cosubstrate glycine) [Oryctolagus cuniculus]; 20 mM for glycine (acyl donor phenylacetyl-CoA) [Oryctolagus cuniculus]
Specific activity: 0.105 µmol/min/mg (activity in 176000 g supernantant of Triton X-100 solubilized preparations) [Rattus norvegicus]
Localisation: mitochondrion (kidney enzyme is located in the matrix, probably not membrane bound) [Rattus norvegicus, Oryctolagus cuniculus]
Source tissue: kidney [Rattus norvegicus, Oryctolagus cuniculus]; liver [Rattus norvegicus, Oryctolagus cuniculus]
pH optimum: 8.8-9.5 (kidney enzyme) [Oryctolagus cuniculus]
pH range: 8-10 (approx. 35% of maximal activity at pH 8.0, approx. 40% of maximal activity at pH 10.0, kidney enzyme) [Oryctolagus cuniculus]
Temperature optimum: 37 °C (assay at) [Rattus norvegicus, Oryctolagus cuniculus]

Koelvraa, AS.; Gregersen, N. Acyl-CoA: glycine N-acyltransferase: organelle localization and affinity toward straight- and branched-chained acyl-CoA esters in rat liver (1986), Biochem. Med. Metab. Biol., 36, 98-105.
Organisms: Rattus norvegicus
Natural substrates and products: acyl-CoA + glycine -> CoA + N-acylglycine (enzyme is believed to catalyze the formation of both the straight-chain and branched-chain acylglycines from the corresponding acyl-CoA esters)
Substrates and products: acyl-CoA + glycine -> CoA + N-acylglycine (the CoA derivatives of a number of aliphatic and aromatic acids, e.g. benzoyl-CoA and butyryl-CoA can act as acyl donor)
Localisation: mitochondrion
Source tissue: kidney; liver

Webster, L.T. Benzoyl-CoA: amino acid and phenylacetyl-CoA: amino acid N-acyltransferases (1981), Methods Enzymol., 77, 301-308.
Organisms: Bos taurus
Substrates and products: acyl-CoA + glycine -> CoA + N-acylglycine (phenylacetyl-CoA or indoleacetyl-CoA can not act as acyl donor); acyl-CoA + L-asparagine -> ?; acyl-CoA + L-glutamine -> ?
Specific activity: 500 µmol/min/mg
Localisation: mitochondrion
Source tissue: liver
Molecular weight: 33000 Da (SDS-PAGE, sucrose density gradient centrifugation)
Stability: enzyme fractions from hydroxylapatite column are inactivated by dialysis or concentration by ultracentrifugation
Storage: 4°C, 1-3 weeks, about 25% loss of activity

Kelley, M.; Vessey, D.A. Isolation and characterization of mitochondrial acyl-CoA: glycine N-acyltransferase from kidney (1993), J. Biochem. Toxicol., 8, 65-69.
Organisms: Bos taurus
Substrates and products: acyl-CoA + glycine -> CoA + N-acylglycine; benzoyl-CoA + glycine -> CoA + N-benzoylglycine; butyryl-CoA + glycine -> CoA + N-butyrylglycine (19% of activity with benzoyl-coA); heptanoyl-CoA + glycine -> CoA + N-heptanoylglycine (3.9% of activity with benzoyl-coA); isovaleryl-CoA + glycine -> CoA + N-isovalerylglycine (8.4% of activity with benzoyl-coA); salicyl-CoA + glycine -> CoA + salicyluric acid (15% of activity with benzoyl-coA)
Inhibitors (-): KCl (100 mM, 50% inhibition); N-benzoylglycine; p-chloromercuribenzoate (1 mM, 90% inhibition after 40 min, 20% activity can be recovered by adding 20fold excess of dithiothreitol, benzoyl-CoA protects)
Ki: 0.075 mM for N-benzoylglycine
KM: 6 mM for glycine (acyl donor benzoyl-CoA); 7.6 mM for glycine (acyl donor salicyl-CoA); 79 mM for glycine (acyl donor butyryl-CoA)
Specific activity: 10 µmol/min/mg (acyl donor benzoyl-CoA)
Subunits: monomer (1 * 33500, SDS-PAGE)
Molecular weight: 33500 Da (gel filtration)
Purification: DE-52, gel filtration, chromatofocusing

Mawal, Y.R.; Qureshi, I.A. An immunodetection method for the quantitation of human acyl CoA: glycine N-acyltransferase in biological samples (1994), Biochem. Mol. Biol. Int., 34, 595-601.
Organisms: Homo sapiens, Ovis aries
Protein: ovine [Ovis aries]
Substrates and products: acyl-CoA + glycine -> CoA + N-acylglycine [Homo sapiens, Ovis aries]
Specific activity: 32 µmol/min/mg [Ovis aries]
Source tissue: liver [Homo sapiens, Ovis aries]
Subunits: monomer [Homo sapiens]; monomer (1 * 33000, SDS-PAGE) [Ovis aries]
Molecular weight: 33000 Da (1 * 33000, SDS-PAGE) [Ovis aries]
Purification: ammonium sulfate, DEAE-Sephacel, heparin-Sepharose 4B, Biogel P 100, hydroxylapatite, Blue-Dextran agarose [Ovis aries]

Mawal, Y.R.; Qureshi, I.A. Purification to homogeneity of mitochondrial acyl CoA: glycine N-acyltransferase from human liver (1994), Biochem. Biophys. Res. Commun., 205, 1373-1379.
Organisms: Homo sapiens, Ovis aries
Protein: ovine [Ovis aries]
Substrates and products: acyl-CoA + glycine -> CoA + N-acylglycine [Homo sapiens, Ovis aries]; benzoyl-CoA + glycine -> CoA + N-benzoylglycine [Homo sapiens, Ovis aries]; isovaleryl-CoA + glycine -> CoA + N-isovalerylglycine [Homo sapiens, Ovis aries]; octanoyl-CoA + glycine -> CoA + N-octanoylglycine [Homo sapiens, Ovis aries]; salicyl-CoA + glycine -> CoA + salicyluric acid [Homo sapiens, Ovis aries]
Inhibitors (-): K3PO4 (100 mM, 68% inhibition) [Homo sapiens]; K3PO4 (100 mM, 43% inhibition) [Ovis aries]; KCl (100 mM, 79% inhibition) [Homo sapiens]; KCl (100 mM, 88% inhibition) [Ovis aries]; NaCl (100 mM, 53% inhibition; 100 mM, 57% inhibition) [Homo sapiens]; NaCl (100 mM, 57% inhibition) [Ovis aries]
KM: 22.5 mM for benzoyl-CoA [Ovis aries]; 35.6 mM for salicyl-CoA [Ovis aries]; 57.9 mM for benzoyl-CoA [Homo sapiens]; 73.3 mM for isovaleryl-CoA [Ovis aries]; 83.7 mM for salicyl-CoA [Homo sapiens]; 108.6 mM for octanoyl-CoA [Ovis aries]; 124 mM for isovaleryl-CoA [Homo sapiens]; 198 mM for octanoyl-CoA [Homo sapiens]
Specific activity: 13.9 µmol/min/mg [Homo sapiens]
Subunits: monomer [Ovis aries]; monomer (1 * 30000, SDS-PAGE) [Homo sapiens]
Molecular weight: 30000 Da (1 * 30000, SDS-PAGE) [Homo sapiens]
Purification: ammonium sulfate, hydroxylapatite, Biogel P 100, Blue-dextran agarose, chromatofocusing [Homo sapiens]

Mawal, Y.; Paradis, K.; Qureshi, I.A. Developmental profile of mitochondrial glycine N-acyltransferase in human liver (1997), J. Pediatr., 130, 1003-1007.
Organisms: Homo sapiens
Specific activity: 0.19 µmol/min/mg (activity in liver 4 h after birth); 2.51 µmol/min/mg (activity in liver of a 7 months old child); 6.38 µmol/min/mg (mean activity in liver of children aged 18 months to 11 years); 6.5 µmol/min/mg (activity in liver of adults aged 24 to 40 years)
Source tissue: liver

Van der Westhuizen, F.H.; Pretorius, P.J.; Erasmus, E. The utilization of alanine, glutamic acid, and serine as amino acid substrates for glycine N-acyltransferase (2000), J. Biochem. Mol. Toxicol., 14, 102-109.
Organisms: Bos taurus, Homo sapiens
Substrates and products: benzoyl-CoA + L-alanine -> CoA + N-benzoyl-L-alanine [Homo sapiens, Bos taurus]; benzoyl-CoA + L-asparagine -> CoA + N-benzoyl-L-asparagine [Homo sapiens, Bos taurus]; benzoyl-CoA + L-glutamic acid -> CoA + N-benzoyl-L-glutamic acid [Homo sapiens, Bos taurus]; benzoyl-CoA + L-glutamine -> CoA + N-benzoyl-L-glutamine [Homo sapiens, Bos taurus]
Inhibitors (-): benzoylglycine (competitive vs. benzoyl-CoA) [Bos taurus]; N-benzoyl-L-alanine (competitive vs. benzoyl-CoA) [Bos taurus]; N-benzoyl-L-asparagine (competitive vs. benzoyl-CoA) [Bos taurus]; N-benzoyl-L-glutamic acid (competitive vs. benzoyl-CoA) [Bos taurus]; N-benzoyl-L-serine (competitive vs. benzoyl-CoA) [Bos taurus]
Ki: 0.1 mM for N-benzoylglycine [Bos taurus]; 3 mM for N-benzoyl-L-asparagine [Bos taurus]; 4.1 mM for N-benzoyl-L-serine [Bos taurus]; 7.9 mM for N-benzoyl-L-alanine [Bos taurus]; 8 mM for N-benzoyl-L-glutamic acid [Bos taurus]
KM: 6.2 mM for glycine (acyl donor benzoyl-CoA) [Bos taurus]; 6.4 mM for glycine (acyl donor benzoyl-CoA) [Homo sapiens]; 13 mM for benzoyl-CoA (cosubstrate glycine) [Homo sapiens]; 15.2 mM for benzoyl-CoA (cosubstrate alanine) [Homo sapiens]; 41 mM for benzoyl-CoA (cosubstrate alanine) [Bos taurus]; 105 mM for benzoyl-CoA (cosubstrate glutamine) [Bos taurus]; 129 mM for asparagine (acyl donor benzoyl-CoA) [Bos taurus]; 157 mM for benzoyl-CoA (cosubstrate asparagine) [Bos taurus]; 160 mM for benzoyl-CoA (cosubstrate glycine) [Bos taurus]; 353 mM for glutamine (acyl donor benzoyl-CoA) [Bos taurus]; 997 mM for alanine (acyl donor benzoyl-CoA) [Homo sapiens]; 998 mM for benzoyl-CoA (cosubstrate glutamic acid) [Bos taurus]; 1150 mM for glutamic acid (acyl donor benzoyl-CoA) [Bos taurus]; 1573 mM for alanine (acyl donor benzoyl-CoA) [Bos taurus]
Specific activity: 0.7 µmol/min/mg [Homo sapiens]; 9.7 µmol/min/mg [Bos taurus]
Source tissue: liver [Homo sapiens, Bos taurus]
Subunits: monomer (1 * 36000, SDS-PAGE) [Bos taurus]; monomer (27000, SDS-PAGE) [Homo sapiens]
Molecular weight: 27000 Da (27000, SDS-PAGE) [Homo sapiens]; 36000 Da (1 * 36000, SDS-PAGE) [Bos taurus]

Zhang, H.; Lang, Q.; Li, J.; Zhong, Z.; Xie, F.; Ye, G.; Wan, B.; Yu, L. Molecular cloning and characterization of a novel human glycine-N-acyltransferase gene GLYATL1, which activates transcriptional activity of HSE pathway (2007), Int. J. Mol. Sci., 8, 433-444.
Organisms: Homo sapiens
Protein: GLYATL1 (Q969I3)
Localisation: cytoplasm
Source tissue: kidney; liver; ovary; pancreas; stomach; testis
Molecular weight: 35100 Da (SDS-PAGE, Western blot analysis)
pI: 6.44 (calculated)
Cloning: overexpression in HEK293T cells, transient expression in COS-7 cells as myc-tagged GLYATL1 fusion protein, GLYATL1 is involved in heat shock response pathway
Names used: GLYATL1; glycine-N-acyltransferase

Yamamoto, A.; Nonen, S.; Fukuda, T.; Yamazaki, H.; Azuma, J. Genetic polymorphisms of glycine N-acyltransferase in Japanese individuals (2009), Drug Metab. Pharmacokinet., 24, 114-117.
Organisms: Homo sapiens
Protein: GLYAT (Q6IB77)
Function: malfunction (5 novel single nucleotide polymorphisms of the GlyAT gene, including a polymorphism resulting in an amino acid change of Arg131His, in Japanese individuals are identified. The allelic frequency of this polymorphism in Japanese is 0.005, and none possessed this single nucleotide polymorphism among 31 caucasian individuals. Three genetic polymorphisms, 7527 T to A, 21289G to A and 21364A to G, cause the amino acid changes)
Variants: Arg131His (polymorphism resulting in an amino acid change of Arg131His, in Japanese individuals)
Names used: GlyAT; glycine N-acyltransferase

Matsuo, M.; Terai, K.; Kameda, N.; Matsumoto, A.; Kurokawa, Y.; Funase, Y.; Nishikawa, K.; Sugaya, N.; Hiruta, N.; Kishimoto, T. Designation of enzyme activity of glycine-N-acyltransferase family genes and depression of glycine-N-acyltransferase in human hepatocellular carcinoma (2012), Biochem. Biophys. Res. Commun., 420, 901-906.
Organisms: Homo sapiens
Protein: GLYAT (Q6IB77) (isoform Glyat)
Substrates and products: benzoyl-CoA + glycine -> CoA + N-benzoylglycine (best substrates are benzoyl-CoA as an acyl donor and glycine as acyl acceptor); benzoyl-CoA + L-glutamine -> CoA + N-benzoyl-L-glutamine (24% of the rate with glycine and benzoyl-CoA)
Expression: down-regulated (isoform Glyat expression is suppressed in all hepatocellular carcinomas, but not in other liver diseases. Glyat repression in cancerous cells in the liver is controlled at the transcriptional level)
Localisation: mitochondrion
Application: medicine (isoform Glyat expression is suppressed in all hepatocellular carcinomas, but not in other liver diseases. Glyat repression in cancerous cells in the liver is controlled at the transcriptional level)
Names used: GlyAT

Badenhorst, C.P.; Jooste, M.; van Dijk, A.A. Enzymatic characterization and elucidation of the catalytic mechanism of a recombinant bovine glycine N-acyltransferase (2012), Drug Metab. Dispos., 40, 346-352.
Organisms: Bos taurus
Protein: GLYAT (Q2KIR7)
Reaction and mechanism: acyl-CoA + glycine = CoA + N-acylglycine (residue Glu226 functions to deprotonate glycine, facilitating nucleophilic attack on the acyl-CoA substrate)
Substrates and products: benzoyl-CoA + glycine -> CoA + N-benzoylglycine
KM: 0.0016 mM for glycine (wild-type, pH 8.0, 30°C); 0.002 mM for glycine (recombinant wild-type, pH 8.0, 30°C); 0.007 mM for glycine (mutant E226Q, pH 8.0, 30°C); 0.016 mM for benzoyl-CoA (wild-type, pH 8.0, 30°C); 0.016 mM for benzoyl-CoA (recombinant wild-type, pH 8.0, 30°C); 0.018 mM for benzoyl-CoA (mutant E226Q, pH 8.0, 30°C)
Localisation: mitochondrion
Source tissue: liver
Variants: E226Q (about 3fold increase in Km value for lgycine)
pH optimum: for mutant E226Q, activity increases significantly when raising the pH above 8.0, while for wild-type, activity remains more or less stable up to pH 9.0; 7.5-8.5 (wild-type)

Waluk, D.P.; Schultz, N.; Hunt, M.C. Identification of glycine N-acyltransferase-like 2 (GLYATL2) as a transferase that produces N-acyl glycines in humans (2010), FASEB J., 24, 2795-2803.
Organisms: Homo sapiens
Protein: GLYATL2 (Q8WU03) (isoform Glyatl2)
Substrates and products: arachidonoyl-CoA + glycine -> CoA + N-arachidonoylglycine; substrates are medium- and long-chain acyl-CoAs ranging from chain-length C8:0-CoA to C18:0-CoA. Enzyme is specific for glycine as an acceptor molecule, and preferentially produces N-oleoyl glycine. No substrates: docosahexanoyl-CoA and chenodeoxycholoyl-CoA, L-alanine, l-serine; oleoyl-CoA + glycine -> CoA + N-oleoyl-glycine; stearoyl-CoA + glycine -> CoA + N-stearoyl-glycine
Inhibitors (-): oleoyl-CoA (slight substrate inhibition above 0.05 mM)
KM: 0.0044 mM for oleoyl-CoA (pH not specified in the publication, temperature not specified in the publication)
Localisation: endoplasmic reticulum
Source tissue: salivary gland (highest expression in salivary gland and trachea); skin fibroblast; spinal cord; trachea (highest expression in salivary gland and trachea)
Names used: GLYATL2

Badenhorst, C.P.; van der Sluis, R.; Erasmus, E.; van Dijk, A.A. Glycine conjugation: importance in metabolism, the role of glycine N-acyltransferase, and factors that influence interindividual variation (2013), Expert. Opin. Drug Metab. Toxicol., 9, 1139-1153.
Organisms: Homo sapiens
Protein: GLYAT (Q6IB77)
Natural substrates and products: acyl-CoA + glycine -> CoA + N-acylglycine
Substrates and products: benzoyl-CoA + glycine -> CoA + N-benzoylglycine
Function: metabolism (the enzyme activity affects mitochondrial ATP production, glycine availability, free coenzyme A availability, and the toxicity of various organic acids); physiological function (the enzyme plays a role in liver cancer and musculoskeletal development)
Source tissue: hepatocellular carcinoma cell; liver
Variants: E226Q (active site mutant); F168L (the variant has a lower relative activity than the wild type enzyme); K16N (the variant has a greater relative activity than the wild type enzyme); N156S (the variant has a greater relative activity than the wild type enzyme); R131H (the variant has a greater relative activity than the wild type enzyme); R199C (the variant has a lower relative activity than the wild type enzyme); S17T (the variant has a lower relative activity than the wild type enzyme)
Subunits: monomer
Names used: GlyAT

Van der Sluis, R.; Badenhorst, C.; Van der Westhuizen, F.; Van Dijk, A. Characterisation of the influence of genetic variations on the enzyme activity of a recombinant human glycine N-acyltransferase (2013), Gene, 515, 447-453.
Organisms: Homo sapiens
Protein: GLYAT (Q6IB77)
Substrates and products: benzoyl-CoA + glycine -> CoA + N-benzoylglycine
KM: 0.021 mM for benzoyl-CoA (mutant enzyme K16N, apparent value, at pH 8.0 and 37°C); 0.024 mM for benzoyl-CoA (wild type enzyme, apparent value, at pH 8.0 and 37°C); 0.028 mM for benzoyl-CoA (mutant enzyme S17T, apparent value, at pH 8.0 and 37°C); 0.038 mM for benzoyl-CoA (mutant enzyme N156S, apparent value, at pH 8.0 and 37°C); 0.053 mM for benzoyl-CoA (mutant enzyme F168L, apparent value, at pH 8.0 and 37°C); 0.071 mM for benzoyl-CoA (mutant enzyme R131H, apparent value, at pH 8.0 and 37°C)
Source tissue: liver
Variants: E227Q (inactive); F168L (the mutant shows decreased activity compared to the wild type enzyme); K16N (the mutant shows wild type activity); N156S (the mutant shows increased activity compared to the wild type enzyme); R131H (the mutant shows wild type activity); R199C (inactive); S17T (the mutant shows wild type activity)
Subunits: x * 56000, thioredoxin-His-tagged fusion protein, SDS-PAGE
Molecular weight: 56000 Da (x * 56000, thioredoxin-His-tagged fusion protein, SDS-PAGE)
Cloning: expressed in Escherichia coli Origami cells
Purification: Protino Ni-TED 2000 column chromatography and Sephadex G25 gel filtration
Names used: GlyAT

van der Sluis, R.; Badenhorst, C.P.; Erasmus, E.; van Dyk, E.; van der Westhuizen, F.H.; van Dijk, A.A. Conservation of the coding regions of the glycine N-acyltransferase gene further suggests that glycine conjugation is an essential detoxification pathway (2015), Gene, 571, 126-134.
Organisms: Homo sapiens
Protein: GLYAT (Q6IB77)
Natural substrates and products: acyl-CoA + glycine -> CoA + N-acylglycine
Source tissue: blood
Variants: F168L (the mutation has a negative effect on the enzyme activity); N156S (the mutation has a negative effect on the enzyme activity); Q61L (the mutation has a negative effect on the enzyme activity); R131H (the mutation has a negative effect on the enzyme activity); R199C (the mutation has a negative effect on the enzyme activity); S17T (the mutation has a negative effect on the enzyme activity)
Names used: GlyAT

Dempsey, D.R.; Bond, J.D.; Carpenter, A.M.; Rodriguez Ospina, S.; Merkler, D.J. Expression, purification, and characterization of mouse glycine N-acyltransferase in Escherichia coli (2014), Protein Expr. Purif., 97, 23-28.
Organisms: Mus musculus
Protein: Glyat (Q91XE0)
Substrates and products: acetyl-CoA + glycine -> CoA + N-acetylglycine; benzoyl-CoA + glycine -> CoA + N-benzoylglycine (best substrate combination; product: i.e. hippurate); benzoyl-CoA + glycine -> CoA + N-benzoylglycine (glycine serves as the best amino donor substrate, and benzoyl-CoA serves as the best the amino acceptor substrate); benzoyl-CoA + glycine ethyl ester -> CoA + N-benzoylglycine ethyl ester; benzoyl-CoA + glycine methyl ester -> CoA + N-benzoylglycine methyl ester; butyryl-CoA + glycine -> CoA + N-butyrylglycine; hexanoyl-CoA + glycine -> CoA + N-hexanoylglycine; enzyme also shows glycine N-benzoyltransferase activity, reaction of EC 2.3.1.71. Amino acceptor substrate preference in decreasing order is benzoyl-CoA, butyryl-CoA, hexanoyl-CoA, acetyl-CoA; no activity with oleoyl-CoA
Inhibitors (-): ethanolamine (about 37% inhibition at 100 mM); Gly-Gly-Gly (about 37% inhibition at 100 mM); glycolic acid; not inhibited by alanine, beta-alanine, valine, and threonine; oleoyl-CoA; serine (about 15% inhibition at 100 mM); tyramine (about 53% inhibition at 100 mM)
IC50: 0.021 mM for oleoyl-CoA (at pH 8.0, temperature not specified in the publication); 58 mM for glycolic acid (apparent value, at pH 8.0, temperature not specified in the publication)
KM: 0.0094 mM for benzoyl-CoA (pH 8.0, temperature not specified in the publication); 0.0094 mM for benzoyl-CoA (apparent value, at pH 8.0, temperature not specified in the publication); 0.045 mM for hexanoyl-CoA (pH 8.0, temperature not specified in the publication); 0.052 mM for butyryl-CoA (pH 8.0, temperature not specified in the publication); 0.052 mM for butyryl-CoA (apparent value, at pH 8.0, temperature not specified in the publication); 0.209 mM for acetyl-CoA (pH 8.0, temperature not specified in the publication); 0.209 mM for acetyl-CoA (apparent value, at pH 8.0, temperature not specified in the publication); 6.1 mM for glycine (apparent value, at pH 8.0, temperature not specified in the publication); 9.7 mM for glycine ethyl ester (apparent value, at pH 8.0, temperature not specified in the publication); 29 mM for Glycine methyl ester (apparent value, at pH 8.0, temperature not specified in the publication); 450 mM for hexanoyl-CoA (apparent value, at pH 8.0, temperature not specified in the publication)
kcat: 0.57 s-1 for glycine ethyl ester (apparent value, at pH 8.0, temperature not specified in the publication); 0.8 s-1 for acetyl-CoA (pH 8.0, temperature not specified in the publication); 0.8 s-1 for acetyl-CoA (apparent value, at pH 8.0, temperature not specified in the publication); 1 s-1 for Glycine methyl ester (apparent value, at pH 8.0, temperature not specified in the publication); 3.2 s-1 for glycine (apparent value, at pH 8.0, temperature not specified in the publication); 4.2 s-1 for benzoyl-CoA (pH 8.0, temperature not specified in the publication); 4.2 s-1 for benzoyl-CoA (apparent value, at pH 8.0, temperature not specified in the publication); 4.6 s-1 for hexanoyl-CoA (pH 8.0, temperature not specified in the publication); 4.6 s-1 for hexanoyl-CoA (apparent value, at pH 8.0, temperature not specified in the publication); 15 s-1 for butyryl-CoA (pH 8.0, temperature not specified in the publication); 15 s-1 for butyryl-CoA (apparent value, at pH 8.0, temperature not specified in the publication)
kcat/KM: 0.035 mM-1 s-1 for Glycine methyl ester (apparent value, at pH 8.0, temperature not specified in the publication); 0.059 mM-1 s-1 for glycine ethyl ester (apparent value, at pH 8.0, temperature not specified in the publication); 0.52 mM-1 s-1 for glycine (apparent value, at pH 8.0, temperature not specified in the publication); 3.8 mM-1 s-1 for acetyl-CoA (pH 8.0, temperature not specified in the publication); 3.8 mM-1 s-1 for acetyl-CoA (apparent value, at pH 8.0, temperature not specified in the publication); 100 mM-1 s-1 for hexanoyl-CoA (pH 8.0, temperature not specified in the publication); 100 mM-1 s-1 for hexanoyl-CoA (apparent value, at pH 8.0, temperature not specified in the publication); 290 mM-1 s-1 for butyryl-CoA (pH 8.0, temperature not specified in the publication); 290 mM-1 s-1 for butyryl-CoA (apparent value, at pH 8.0, temperature not specified in the publication); 450 mM-1 s-1 for benzoyl-CoA (pH 8.0, temperature not specified in the publication); 450 mM-1 s-1 for benzoyl-CoA (apparent value, at pH 8.0, temperature not specified in the publication)
Subunits: x * 34000, SDS-PAGE; x * 34000, calculated
Molecular weight: 34000 Da (x * 34000, SDS-PAGE); 34000 Da (x * 34000, calculated)
Cloning: expressed in Escherichia coli BL21(DE3) cells; expression in Escherichia coli
Purification: nickel affinity column chromatography, and gel filtration
Names used: GlyAT

van der Sluis, R.; Ungerer, V.; Nortje, C.; A van Dijk, A.; Erasmus, E. New insights into the catalytic mechanism of human glycine N-acyltransferase (2017), J. Biochem. Mol. Toxicol., 31, e21963 .
Organisms: Homo sapiens
Protein: GLYAT (Q6IB77)
Substrates and products: benzoyl-CoA + glycine -> CoA + N-benzoylglycine; GLYAT exhibits mechanistic kinetic cooperativity
KM: 2.189 mM for glycine (K0.5 value at 0.02 mM benzoyl-CoA, pH 8.0, temperature not specified in the publication); 2.326 mM for glycine (K0.5 value at 0.04 mM benzoyl-CoA, pH 8.0, temperature not specified in the publication); 2.956 mM for glycine (K0.5 value at 0.08 mM benzoyl-CoA, pH 8.0, temperature not specified in the publication); 30.42 mM for benzoyl-CoA (K0.5 value at 2.5 mM gylcine, pH 8.0, temperature not specified in the publication); 108.3 mM for benzoyl-CoA (K0.5 value at 5 mM gylcine, pH 8.0, temperature not specified in the publication); 305 mM for benzoyl-CoA (K0.5 value at 20 mM gylcine, pH 8.0, temperature not specified in the publication)
Cloning: expression in Escherichia coli
Application: analysis (determination of kinetic parameters of recombinant human enzyme using the traditional colorimetric method and a HPLC-ESI-MS/MSmethod)
Names used: GlyAT

Jeffries, K.A.; Dempsey, D.R.; Farrell, E.K.; Anderson, R.L.; Garbade, G.J.; Gurina, T.S.; Gruhonjic, I.; Gunderson, C.A.; Merkler, D.J. Glycine N-acyltransferase-like 3 is responsible for long-chain N-acylglycine formation in N18TG2 cells (2016), J. Lipid Res., 57, 781-790 .
Organisms: Mus musculus
Protein: Glyatl3 (E9Q5L8)
Natural substrates and products: acyl-CoA + glycine -> CoA + N-acylglycine
Substrates and products: oleoyl-CoA + glycine -> CoA + N-oleoylglycine; palmitoyl-CoA + glycine -> CoA + N-palmitoylglycine
Function: physiological function (siRNA knockdown of GLYATL3 in N18TG2 cells results in a decrease in the levels of N-acylglycines and primary fatty acid amides)
Source tissue: N18TG2 cell
Subunits: x * 33000, SDS-PAGE
Names used: GLYATL3; glycine N-acyltransferase-like 3

Eich, M.L.; Chandrashekar, D.S.; Rodriguez Pen A, M.D.C.; Robinson, A.D.; Siddiqui, J.; Daignault-Newton, S.; Chakravarthi, B.V.S.K.; Kunju, L.P.; Netto, G.J.; Varambally, S. Characterization of glycine-N-acyltransferase like 1 (GLYATL1) in prostate cancer (2019), Prostate, 79, 1629-1639 .
Organisms: Homo sapiens
Natural substrates and products: acyl-CoA + glycine -> CoA + N-acylglycine
Expression: up-regulated (the enzyme is overexpressed in primary prostate cancer compared with metastatic prostate cancer and benign prostatic tissue. Low-grade cancers have higher enzyme expression compared to high-grade prostate tumors)
Source tissue: CWR22-Rv1 cell; DU-145 cell; LNCaP cell; LNCAP-C4-2B cell; PC-3 cell; prostate gland cancer cell; RWPE-1 cell; VCaP cell
Names used: GLYATL1; glycine-N-acyltransferase like 1